R 59022
Rattus norvegicus, Comparative Toxicogenomics Database, MeSH C047505

Effects on cell and tissue processes:
- R 59022 results in decreased gap junction channel activity, in Liver, Epithelial Cells, Cell Line (PMID 26023933)
- Resveratrol inhibits the reaction [R 59022 results in decreased gap junction channel activity], in Liver, Epithelial Cells, Cell Line (PMID 26023933)
- tricyclodecane-9-yl-xanthogenate inhibits the reaction [R 59022 results in decreased gap junction channel activity], in Liver, Epithelial Cells, Cell Line (PMID 26023933)
- U 0126 inhibits the reaction [R 59022 results in decreased gap junction channel activity], in Liver, Epithelial Cells, Cell Line (PMID 26023933)
